RHEA:83375: (2E,7Z)-octadecadienoyl-CoA + H2O = (3S)-hydroxy-(7Z)-octadecenoyl-CoA

Left side:
- (2E,7Z)-octadecadienoyl-CoA [(2E,7Z)-octadecadi-2,7-enoyl-CoA(4−)]: CHEBI:232899; formula C39H62N7O17P3S, charge -4; SMILES CCCCCCCCCC/C=C\CCC/C=C/C(=O)SCCNC(=O)CCNC(=O)[C@H](O)C(C)(C)COP(=O)([O-])OP(=O)([O-])OC[C@H]1O[C@@H](n2cnc3c(N)ncnc32)[C@H](O)[C@@H]1OP(=O)([O-])[O-]
- H2O [water]: CHEBI:15377; formula H2O, charge 0; SMILES O
Right side:
- (3S)-hydroxy-(7Z)-octadecenoyl-CoA [(3S)-hydroxy-(7Z)-octadec-7-enoyl-CoA(4−)]: CHEBI:232900; formula C39H64N7O18P3S, charge -4; SMILES CCCCCCCCCC/C=C\CCC[C@H](O)CC(=O)SCCNC(=O)CCNC(=O)[C@H](O)C(C)(C)COP(=O)([O-])OP(=O)([O-])OC[C@H]1O[C@@H](n2cnc3c(N)ncnc32)[C@H](O)[C@@H]1OP(=O)([O-])[O-]
Reaction SMILES (left to right): CCCCCCCCCC/C=C\CCC/C=C/C(=O)SCCNC(=O)CCNC(=O)[C@H](O)C(C)(C)COP(=O)([O-])OP(=O)([O-])OC[C@H]1O[C@@H](N2C=NC3=C2N=CN=C3N)[C@H](O)[C@@H]1OP(=O)([O-])[O-].[H]O[H]>>CCCCCCCCCC/C=C\CCC[C@H](O)CC(=O)SCCNC(=O)CCNC(=O)[C@H](O)C(C)(C)COP(=O)([O-])OP(=O)([O-])OC[C@H]1O[C@@H](N2C=NC3=C2N=CN=C3N)[C@H](O)[C@@H]1OP(=O)([O-])[O-]
Status: preliminary, chemically balanced.
Gene Ontology function: GO:0018812 3-hydroxyacyl-CoA dehydratase activity
Comment: Inferred from experimental evidence in parent RHEA:78915.
Specific form of: a long-chain (3S)-3-hydroxy fatty acyl-CoA = a long-chain (2E)-enoyl-CoA + H2O (RHEA:78915)

Enzymes curated in Swiss-Prot (4 proteins, 4 organisms):
- Homo sapiens (Human): HADHA, Trifunctional enzyme subunit alpha, mitochondrial (P40939; physiological direction left-to-right; curator inference; PMID:1550553, PMID:38372965, PMID:8135828, PMID:8163672)
- Mus musculus (Mouse): Hadha, Trifunctional enzyme subunit alpha, mitochondrial (Q8BMS1; physiological direction left-to-right; by similarity)
- Rattus norvegicus (Rat): Hadha, Trifunctional enzyme subunit alpha, mitochondrial (Q64428; physiological direction left-to-right; by similarity)
- Sus scrofa (Pig): HADHA, Trifunctional enzyme subunit alpha, mitochondrial (Q29554; physiological direction left-to-right; by similarity)

Literature: PMID:26474213
